MNXR110868: (R)-6-hydroxynicotine:oxygen oxidoreductase

Reaction: 6-hydroxypseudooxynicotine + H2O2 = (R)-6-hydroxynicotine + O2 + H2O
Mass and charge balanced.
Compounds:
- 6-hydroxypseudooxynicotine (MNXM1412; chebi:58682), C10H15N2O2, charge 1, SMILES C[NH2+]CCCC(=O)C1=CN=C(O)C=C1
- H2O2 (MNXM732620; chebi:16240), H2O2, charge 0, SMILES [H]OO[H]
- (R)-6-hydroxynicotine (MNXM2303; chebi:58413), C10H15N2O, charge 1, SMILES C[NH+]1CCC[C@@H]1C1=CN=C(O)C=C1
- O2 (MNXM735438; chebi:15379), O2, charge 0, SMILES O=O
- H2O (WATER; mnx:WATER), H2O, charge 0, SMILES [H]O[H]
EC numbers: 1.5.3.6 ((R)-6-hydroxynicotine oxidase)

The same reaction in each source database:
- KEGG R07170 ((R)-6-hydroxynicotine:oxygen oxidoreductase): (R)-6-Hydroxynicotine + H2O + Oxygen <=> 6-Hydroxypseudooxynicotine + Hydrogen peroxide
- MetaCyc R-6-HYDROXYNICOTINE-OXIDASE-RXN: (R)-6-hydroxynicotine + dioxygen + H2O => 6-hydroxypseudooxynicotine + hydrogen peroxide
- Rhea 10012: (R)-6-hydroxynicotine + O2 + H2O = 6-hydroxypseudooxynicotine + H2O2
- ModelSEED rxn04956 ((R)-6-hydroxynicotine:oxygen oxidoreductase; (R)-6-hydroxynicotine oxidase; 6-hydroxy-D-nicotine oxidase; D-6-hydroxynicotine oxidase; R07170): H2O + O2 + (R)-6-Hydroxynicotine = H2O2 + 6-Hydroxypseudooxynicotine
